2,4-Dichloroaniline + 2 H+ <=> 4-Chloroaniline + Hydrochloric acid
KEGG reaction R07794

Equation
2,4-Dichloroaniline + 2 H+ <=> 4-Chloroaniline + Hydrochloric acid

Compounds
* H+ (C00080, H)
* Hydrochloric acid (C01327, HCl)
* 2,4-Dichloroaniline (C14419, C6H5Cl2N)
* 4-Chloroaniline (C14450, C6H6ClN)

Substrate-product pairs
* 2,4-Dichloroaniline / 4-Chloroaniline (RC00949)

Pathways
* Chlorocyclohexane and chlorobenzene degradation (map00361)
* Microbial metabolism in diverse environments (map01120)

Enzymes
* (EC 1.97.1.-)

Comment
* 2,4-dichloroaniline dehalogenase
